A drug

## Properties
Formula: C17H26N2O3
Exact mass: 306.1943
Mol weight: 306.40

## Efficacy
Anti-ulcerative, H2 receptor antagonist

## Targets
HRH2

## Pathways of the targets
Calcium signaling pathway (hsa04020)
Neuroactive ligand-receptor interaction (hsa04080)
Gastric acid secretion (hsa04971)

## Interactions
Drug interaction

## Class
Gastrointestinal agent
DG01975  Agents for peptic ulcer
DG01481  Histamine receptor H2 antagonist

Name of this drug: Roxatidine (INN)
KEGG drug D08494
Also called: Roxit (TN)

## Classification
Anatomical Therapeutic Chemical (ATC) classification > A ALIMENTARY TRACT AND METABOLISM > A02 DRUGS FOR ACID RELATED DISORDERS > A02B DRUGS FOR PEPTIC ULCER AND GASTRO-OESOPHAGEAL REFLUX DISEASE (GORD) > A02BA H2-receptor antagonists > A02BA06 Roxatidine
Drug groups > Gastrointestinal agent > DG01975  Agents for peptic ulcer > DG01481  Histamine receptor H2 antagonist > DG00019  Roxatidine
Target-based classification of drugs > G Protein-coupled receptors > Rhodopsin family > Histamine > HRH2

## Comment
ATC code: A02BA06
Chemical structure group: DG00019
Product (DG00019): D01467<JP>

## Cross-references
CAS: 78273-80-0
PubChem: 96025179
ChEBI: 230550
LigandBox: D08494
J-GLOBAL: J94.752K
